L-Xylulose 1-phosphate (cpd03861) in ModelSEED biochemistry

formula C5H9O8P, charge -2, mass 229.0; SMILES O=C(COP(=O)([O-])[O-])[C@H](O)[C@@H](O)CO; InChIKey NBOCCPQHBPGYCX-WVZVXSGGSA-L

Synonyms: L-xylulose-1-phosphate

KEGG C06441; MetaCyc CPD0-1115; BiGG xu1p__D

Formed in:
- ATP + L-Lyxulose <=> ADP + H+ + L-Xylulose 1-phosphate (rxn01390, EC 2.7.1.5)
Consumed in:
- L-Xylulose 1-phosphate <=> Glycerone-phosphate + Glycolaldehyde (rxn01308, EC 4.1.2.19)
- UTP + H+ + L-Xylulose 1-phosphate <=> PPi + UDP-D-xylulose (rxn35668, EC 2.7.7.64)